Ortholog: light-harvesting complex 1 beta chain
KEGG ortholog K08927
Symbol: pufB

## Pathways
* Two-component system (map02020)

## Functional classification
* KEGG Orthology (KO) > Brite Hierarchies > Protein families: metabolism > Photosynthesis proteins
* Photosynthesis proteins > Anoxygenic photosystem > Purple bacteria - Photosystem II related [OT] > RC-LH1 complex
